Model of ESRP1-mediated cell cycle G1-phase arrest
ESRP1 Induces Cervical Cancer Cell G1-Phase Arrest Via Regulating Cyclin A2 mRNA Stability. Zhi-Hong Chen, et al. Int J Mol Sci. 2019 Aug;20(15):3705. PMC6695732, F6

Model of ESRP1-mediated cell cycle G1-phase arrest. ESRP1 directly binds to the cyclin A2 mRNA 3′UTR, which decreases the stability of the cyclin A2 mRNA and downregulates cyclin A2 protein levels. Furthermore, ESRP1 can upregulate the expression of CDC20, which leads to further downregulation of cyclin A2 expression via the APCCDC20-mediated ubiquitin degradation pathway in HeLa cells.

Text mining of the figure suggests these Homo sapiens genes: ESRP1, CCNA2, CDC20
Text mining of the figure suggests these Mus musculus genes: Esrp1, Ccna2, Cdc20
